# Mesophyll  cells, shoot

Organism: Solanum lycopersicum
Source: GreenCells
Tissue: shoot

Markers from single-cell data (mRNA) (650):
- gene:Solyc05g009500.3
- gene:Solyc03g121900.1
- gene:Solyc12g009650.2
- gene:Solyc06g065970.1
- gene:Solyc05g007180.3
- gene:Solyc10g084180.2
- gene:Solyc09g082660.3
- gene:Solyc12g098590.3
- gene:Solyc02g081340.3
- gene:Solyc04g078140.3
- gene:Solyc02g085020.4
- gene:Solyc11g066580.3
- gene:Solyc12g088170.2
- gene:Solyc02g083860.3
- gene:Solyc05g053550.3
- gene:Solyc03g025190.4
- gene:Solyc05g052240.3
- gene:Solyc02g071710.3
- gene:Solyc05g010320.4
- gene:Solyc12g056940.2
- gene:Solyc07g007750.3
- gene:Solyc09g005260.4
- gene:Solyc12g009110.3
- gene:Solyc12g087940.2
- gene:Solyc01g066910.3
- gene:Solyc04g008230.3
- gene:Solyc06g050840.3
- gene:Solyc10g006800.4
- gene:Solyc08g078940.1
- gene:Solyc09g092110.4
- gene:Solyc08g068490.3
- gene:Solyc07g065110.1
- gene:Solyc12g008800.3
- gene:Solyc07g063600.3
- gene:Solyc08g074480.1
- gene:Solyc01g081570.3
- gene:Solyc01g091320.3
- gene:Solyc07g043390.4
- gene:Solyc06g066750.3
- gene:Solyc04g055250.4
- gene:Solyc07g006030.4
- gene:Solyc12g011450.2
- gene:Solyc06g068230.4
- gene:Solyc10g086580.2
- gene:Solyc02g078150.4
- gene:Solyc02g070940.1
- gene:Solyc01g104950.4
- gene:Solyc01g074030.3
- gene:Solyc04g079060.3
- gene:Solyc12g044330.2
- gene:Solyc06g074200.4
- gene:Solyc10g086570.3
- gene:Solyc12g150101.1
- gene:Solyc03g034220.3
- gene:Solyc06g074820.3
- gene:Solyc11g012325.1
- gene:Solyc10g006230.3
- gene:Solyc01g006400.4
- gene:Solyc07g053630.4
- gene:Solyc08g005650.3
- gene:Solyc06g075250.3
- gene:Solyc02g055440.4
- gene:Solyc02g069490.4
- gene:Solyc03g006220.4
- gene:Solyc08g077530.3
- gene:Solyc01g110340.4
- gene:Solyc09g010800.5.1
- gene:Solyc11g005820.1
- gene:Solyc08g067320.3
- gene:Solyc02g071010.1
- gene:Solyc02g089250.4
- gene:Solyc07g066310.3
- gene:Solyc02g077770.3
- gene:Solyc08g007040.3
- gene:Solyc05g013690.4
- gene:Solyc02g091690.3
- gene:Solyc11g019910.1
- gene:Solyc12g008530.2
- gene:Solyc11g013810.3
- gene:Solyc07g007755.1
- gene:Solyc03g118410.3
- gene:Solyc08g076820.3
- gene:Solyc01g056850.3
- gene:Solyc07g047850.3
- gene:Solyc01g066740.3
- gene:Solyc08g081370.1
- gene:Solyc02g078950.4
- gene:Solyc01g079830.3
- gene:Solyc03g005780.3
- gene:Solyc06g060620.4
- gene:Solyc10g051110.1
- gene:Solyc02g063150.3
- gene:Solyc06g007170.4
- gene:Solyc01g109090.2
- gene:Solyc07g014730.3
- gene:Solyc03g006360.3
- gene:Solyc12g044280.2
- gene:Solyc02g071030.2
- gene:Solyc02g081980.3
- gene:Solyc03g006490.3
- gene:Solyc11g042950.1
- gene:Solyc06g073450.4
- gene:Solyc02g069450.3
- gene:Solyc05g010425.1
- gene:Solyc02g083280.4
- gene:Solyc10g008350.4
- gene:Solyc06g005560.4
- gene:Solyc10g054420.2
- gene:Solyc07g044860.3
- gene:Solyc10g044520.3
- gene:Solyc06g005750.3
- gene:Solyc07g043460.3
- gene:Solyc05g054030.3
- gene:Solyc10g009380.3
- gene:Solyc01g010390.3
- gene:Solyc03g119080.4
- gene:Solyc12g094620.3
- gene:Solyc03g097820.2
- gene:Solyc02g094330.3
- gene:Solyc11g069270.2
- gene:Solyc01g096450.4
- gene:Solyc12g006470.2
- gene:Solyc10g005080.3
- gene:Solyc06g082950.4
- gene:Solyc07g005510.3
- gene:Solyc03g121090.4
- gene:Solyc10g007690.3
- gene:Solyc08g077060.3
- gene:Solyc12g099650.2
- gene:Solyc09g007770.3
- gene:Solyc06g084050.4
- gene:Solyc05g015840.3
- gene:Solyc02g085950.4
- gene:Solyc08g006930.3
- gene:Solyc08g069030.4
- gene:Solyc12g019550.2
- gene:Solyc08g078020.1
- gene:Solyc01g109040.4
- gene:Solyc04g082420.3
- gene:Solyc01g091010.3
- gene:Solyc07g043420.3
- gene:Solyc09g014520.3
- gene:Solyc07g056640.1
- gene:Solyc01g096070.3
- gene:Solyc05g026550.3
- gene:Solyc06g063370.3
- gene:Solyc03g005760.1
- gene:Solyc01g067890.4
- gene:Solyc03g113730.3
- gene:Solyc02g084440.4
- gene:Solyc01g073750.4
- gene:Solyc03g115900.4
- gene:Solyc05g013510.4
- gene:Solyc10g083290.4
- gene:Solyc06g066640.3
- gene:Solyc04g082290.4
- gene:Solyc07g042190.3
- gene:Solyc04g080580.3
- gene:Solyc01g088660.3
- gene:Solyc04g056580.3
- gene:Solyc03g078000.3
- gene:Solyc09g011470.3
- gene:Solyc07g043130.3
- gene:Solyc09g076000.3
- gene:Solyc06g051750.3
- gene:Solyc10g009570.3
- gene:Solyc01g103590.4
- gene:Solyc08g013670.3
- gene:Solyc03g117590.3
- gene:Solyc05g007880.4
- gene:Solyc02g092590.3
- gene:Solyc02g091560.3
- gene:Solyc04g015030.4
- gene:Solyc05g005020.4
- gene:Solyc01g087290.3
- gene:Solyc02g071700.3
- gene:Solyc01g005550.3
- gene:Solyc01g111020.3
- gene:Solyc11g066660.3
- gene:Solyc06g073320.3
- gene:Solyc09g092520.3
- gene:Solyc07g008540.3
- gene:Solyc06g048730.3
- gene:Solyc04g040160.4
- gene:Solyc04g080280.3
- gene:Solyc07g054430.3
- gene:Solyc02g066920.3
- gene:Solyc03g119520.4
- gene:Solyc02g068070.4
- gene:Solyc05g008350.3
- gene:Solyc05g055290.3
- gene:Solyc07g043570.3
- gene:Solyc01g106910.4
- gene:Solyc02g083250.3
- gene:Solyc08g005800.4
- gene:Solyc02g087870.3
- gene:Solyc07g065090.2
- gene:Solyc04g076845.1
- gene:Solyc11g066820.2
- gene:Solyc03g096840.4
- gene:Solyc01g111570.3
- gene:Solyc02g083835.1
- gene:Solyc11g073130.2
- gene:Solyc09g090570.2
- gene:Solyc02g065680.3
- gene:Solyc05g041430.3
- gene:Solyc03g080010.3
- gene:Solyc01g105460.4
- gene:Solyc08g081770.3
- gene:Solyc03g019890.3
- gene:Solyc06g084460.4
- gene:Solyc09g007550.3
- gene:Solyc04g054190.3
- gene:Solyc04g050040.3
- gene:Solyc12g055840.2
- gene:Solyc01g094410.3
- gene:Solyc06g061027.1
- gene:Solyc01g095430.3
- gene:Solyc07g009150.3
- gene:Solyc11g006300.2
- gene:Solyc10g084370.3
- gene:Solyc06g073260.3
- gene:Solyc04g017690.3
- gene:Solyc02g089620.3
- gene:Solyc09g084480.3
- gene:Solyc08g077440.3
- gene:Solyc05g056060.4
- gene:Solyc12g007010.2
- gene:Solyc01g105030.3
- gene:Solyc12g013580.3
- gene:Solyc02g079950.3
- gene:Solyc07g047840.2
- gene:Solyc05g041530.3
- gene:Solyc01g100650.3
- gene:Solyc01g105020.3
- gene:Solyc05g025600.1
- gene:Solyc02g080660.3
- gene:Solyc04g009030.3
- gene:Solyc03g063560.3
- gene:Solyc01g089850.4
- gene:Solyc02g070800.2
- gene:Solyc04g074640.4
- gene:Solyc06g060340.3
- gene:Solyc05g032660.4
- gene:Solyc09g092260.4
- gene:Solyc09g009940.3
- gene:Solyc02g014150.4
- gene:Solyc01g014270.3
- gene:Solyc03g120640.3
- gene:Solyc05g009780.3
- gene:Solyc06g007760.4
- gene:Solyc03g081320.3
- gene:Solyc01g105050.3
- gene:Solyc09g098580.3
- gene:Solyc01g067480.4
- gene:Solyc10g077040.2
- gene:Solyc02g072150.3
- gene:Solyc01g101240.4
- gene:Solyc06g082980.3
- gene:Solyc01g097290.4
- gene:Solyc12g055940.3
- gene:Solyc02g094640.4
- gene:Solyc09g008130.3
- gene:Solyc00g500063.1
- gene:Solyc03g111710.3
- gene:Solyc08g043180.3
- gene:Solyc12g006460.2
- gene:Solyc05g053100.3
- gene:Solyc02g020980.4
- gene:Solyc03g120850.4
- gene:Solyc12g017460.1
- gene:Solyc09g072990.3
- gene:Solyc02g067120.4
- gene:Solyc04g025990.3
- gene:Solyc05g052630.4
- gene:Solyc08g029090.4
- gene:Solyc10g018300.3
- gene:Solyc05g012510.3
- gene:Solyc11g067080.3
- gene:Solyc02g087620.3
- gene:Solyc03g121300.2
- gene:Solyc04g015450.3
- gene:Solyc07g043270.3
- gene:Solyc02g094400.4
- gene:Solyc06g065100.3
- gene:Solyc12g008650.2
- gene:Solyc03g115870.3
- gene:Solyc10g075160.1
- gene:Solyc02g080670.3
- gene:Solyc10g008520.3
- gene:Solyc11g006230.3
- gene:Solyc03g081260.4
- gene:Solyc01g006510.3
- gene:Solyc12g009600.2
- gene:Solyc04g076880.3
- gene:Solyc04g009020.4
- gene:Solyc07g066150.1
- gene:Solyc06g082940.3
- gene:Solyc04g008260.3
- gene:Solyc07g016180.3
- gene:Solyc03g115200.3
- gene:Solyc12g041880.2
- gene:Solyc05g050630.4
- gene:Solyc06g083680.3
- gene:Solyc01g080500.2
- gene:Solyc11g007690.3
- gene:Solyc04g077130.1
- gene:Solyc03g005960.3
- gene:Solyc12g021360.3
- gene:Solyc02g084360.3
- gene:Solyc03g025840.3
- gene:Solyc01g109660.2
- gene:Solyc03g116060.4
- gene:Solyc12g096500.2
- gene:Solyc03g115820.3
- gene:Solyc10g044840.2
- gene:Solyc08g080050.4
- gene:Solyc06g061070.3
- gene:Solyc02g068380.3
- gene:Solyc05g006490.4
- gene:Solyc12g098850.2
- gene:Solyc09g063130.3
- gene:Solyc02g069460.3
- gene:Solyc07g061790.3
- gene:Solyc12g056220.2
- gene:Solyc06g011570.3
- gene:Solyc12g014390.3
- gene:Solyc02g090030.2
- gene:Solyc12g005630.2
- gene:Solyc06g066620.4
- gene:Solyc04g082010.1
- gene:Solyc09g061280.4
- gene:Solyc06g051260.4
- gene:Solyc06g082750.3
- gene:Solyc04g082630.3
- gene:Solyc03g097380.4
- gene:Solyc10g007500.4
- gene:Solyc03g123590.4
- gene:Solyc12g014250.2
- gene:Solyc12g070270.2
- gene:Solyc01g080280.3
- gene:Solyc12g011350.3
- gene:Solyc05g051060.3
- gene:Solyc07g056020.3
- gene:Solyc10g077120.3
- gene:Solyc09g010280.3
- gene:Solyc05g016230.3
- gene:Solyc04g015750.3
- gene:Solyc01g089980.4
- gene:Solyc06g054260.1
- gene:Solyc06g071960.4
- gene:Solyc03g044150.4
- gene:Solyc09g008320.4
- gene:Solyc07g006000.3
- gene:Solyc02g063030.4
- gene:Solyc03g026220.3
- gene:Solyc10g005880.3
- gene:Solyc01g010050.3
- gene:Solyc09g074420.4
- gene:Solyc04g080630.4
- gene:Solyc08g067840.3
- gene:Solyc07g042900.4
- gene:Solyc07g026620.4
- gene:Solyc09g065270.3
- gene:Solyc04g071120.3
- gene:Solyc08g060970.4
- gene:Solyc08g083330.2
- gene:Solyc10g079070.2
- gene:Solyc04g026220.4
- gene:Solyc11g068515.1
- gene:Solyc07g066470.3
- gene:Solyc09g082060.3
- gene:Solyc07g064160.3
- gene:Solyc01g112290.4
- gene:Solyc06g073920.3
- gene:Solyc09g098540.3
- gene:Solyc06g048410.4
- gene:Solyc06g061030.3
- gene:Solyc01g091630.3
- gene:Solyc01g086640.2
- gene:Solyc11g010570.2
- gene:Solyc04g074310.4
- gene:Solyc04g009200.3
- gene:Solyc04g016260.3
- gene:Solyc12g013700.2
- gene:Solyc08g083240.3
- gene:Solyc03g121540.3
- gene:Solyc07g065120.3
- gene:Solyc08g061320.3
- gene:Solyc01g091700.4
- gene:Solyc04g076740.3
- gene:Solyc03g062830.3
- gene:Solyc03g118150.3
- gene:Solyc02g031840.3
- gene:Solyc09g082690.3
- gene:Solyc11g068820.3
- gene:Solyc10g005640.4
- gene:Solyc01g005120.3
- gene:Solyc08g075520.4
- gene:Solyc04g024430.3
- gene:Solyc03g046470.3
- gene:Solyc04g045600.4
- gene:Solyc05g009360.4
- gene:Solyc00g500022.1
- gene:Solyc10g079820.2
- gene:Solyc01g087730.4
- gene:Solyc01g100040.3
- gene:Solyc10g081460.2
- gene:Solyc09g007110.3
- gene:Solyc09g064430.4
- gene:Solyc09g018750.3
- gene:Solyc04g050820.3
- gene:Solyc01g079880.3
- gene:Solyc04g079790.3
- gene:Solyc06g069170.4
- gene:Solyc05g005560.4
- gene:Solyc09g065910.3
- gene:Solyc01g008600.4
- gene:Solyc11g007990.2
- gene:Solyc06g071560.3
- gene:Solyc06g073180.3
- gene:Solyc12g019710.1
- gene:Solyc04g054810.3
- gene:Solyc01g105120.4
- gene:Solyc08g042050.3
- gene:Solyc11g008270.2
- gene:Solyc07g049710.3
- gene:Solyc06g150138.1
- gene:Solyc07g063510.3
- gene:Solyc02g064960.3
- gene:Solyc06g070980.3
- gene:Solyc12g089110.1
- gene:Solyc12g005950.2
- gene:Solyc10g050440.2
- gene:Solyc08g082170.4
- gene:Solyc02g080160.4
- gene:Solyc09g065160.4
- gene:Solyc06g011530.3
- gene:Solyc01g095530.2
- gene:Solyc02g080990.2
- gene:Solyc12g056650.2
- gene:Solyc09g007830.3
- gene:Solyc09g065100.3
- gene:Solyc09g091510.3
- gene:Solyc08g080040.4
- gene:Solyc01g109500.4
- gene:Solyc02g091920.3
- gene:Solyc09g065850.4
- gene:Solyc06g068500.3
- gene:Solyc03g120620.3
- gene:Solyc03g117980.3
- gene:Solyc09g097770.3
- gene:Solyc02g071110.3
- gene:Solyc09g007920.4
- gene:Solyc05g050280.3
- gene:Solyc06g009020.2
- gene:Solyc05g018510.3
- gene:Solyc02g088100.3
- gene:Solyc12g007060.1
- gene:Solyc11g012160.2
- gene:Solyc01g090790.4
- gene:Solyc03g006410.3
- gene:Solyc08g007240.4
- gene:Solyc01g008850.3
- gene:Solyc09g098425.1
- gene:Solyc12g009580.2
- gene:Solyc08g068480.1
- gene:Solyc01g098560.3
- gene:Solyc07g065980.3
- gene:Solyc11g072710.3
- gene:Solyc04g081590.4
- gene:Solyc08g006770.3
- gene:Solyc07g005760.3
- gene:Solyc07g052980.3
- gene:Solyc10g085910.2
- gene:Solyc02g071580.4
- gene:Solyc02g089080.2
- gene:Solyc01g110360.3
- gene:Solyc03g005770.3
- gene:Solyc12g099260.2
- gene:Solyc02g088560.4
- gene:Solyc07g041720.1
- gene:Solyc05g012110.4
- gene:Solyc06g083580.4
- gene:Solyc05g008770.3
- gene:Solyc02g085580.4
- gene:Solyc07g045440.1
- gene:Solyc12g010180.2
- gene:Solyc01g104720.3
- gene:Solyc11g006710.2
- gene:Solyc01g104710.3
- gene:Solyc02g065170.3
- gene:Solyc08g076290.3
- gene:Solyc02g086650.3
- gene:Solyc04g078130.4
- gene:Solyc03g098320.4
- gene:Solyc08g076220.3
- gene:Solyc04g071650.4
- gene:Solyc09g065540.3
- gene:Solyc06g066340.4
- gene:Solyc01g108030.4
- gene:Solyc01g107730.3
- gene:Solyc12g056580.2
- gene:Solyc08g082630.3
- gene:Solyc09g082780.3
- gene:Solyc03g115810.3
- gene:Solyc11g065830.2
- gene:Solyc07g006280.3
- gene:Solyc04g077690.3
- gene:Solyc01g006900.3
- gene:Solyc04g007900.3
- gene:Solyc01g111880.4
- gene:Solyc02g082760.3
- gene:Solyc03g063600.4
- gene:Solyc05g005180.3
- gene:Solyc02g065400.3
- gene:Solyc05g007020.4
- gene:Solyc03g114730.3
- gene:Solyc07g008180.4
- gene:Solyc02g092790.3
- gene:Solyc07g049290.3
- gene:Solyc08g067030.3
- gene:Solyc04g077670.3
- gene:Solyc12g005020.2
- gene:Solyc07g005390.3
- gene:Solyc06g068140.3
- gene:Solyc05g005080.3
- gene:Solyc03g121440.4
- gene:Solyc06g051400.3
- gene:Solyc10g082030.2
- gene:Solyc03g025290.3
- gene:Solyc07g055060.3
- gene:Solyc07g053970.3
- gene:Solyc02g086910.4
- gene:Solyc06g150137.1
- gene:Solyc09g007850.3
- gene:Solyc01g099840.3
- gene:Solyc01g098990.4
- gene:Solyc01g096660.3
- gene:Solyc02g080530.3
- gene:Solyc01g109100.2
- gene:Solyc06g060360.3
- gene:Solyc10g081510.2
- gene:Solyc01g103450.3
- gene:Solyc06g084480.3
- gene:Solyc06g071100.4
- gene:Solyc01g101100.4
- gene:Solyc03g031970.4
- gene:Solyc10g080390.2
- gene:Solyc04g077440.4
- gene:Solyc01g112080.3
- gene:Solyc07g019460.3
- gene:Solyc03g113800.3
- gene:Solyc04g008290.4
- gene:Solyc01g108070.4
- gene:Solyc04g045470.4
- gene:Solyc06g007620.3
- gene:Solyc07g045540.4
- gene:Solyc01g094950.3
- gene:Solyc07g052240.3
- gene:Solyc04g063230.3
- gene:Solyc02g093630.3
- gene:Solyc07g065710.3
- gene:Solyc08g079100.3
- gene:Solyc02g086160.4
- gene:Solyc03g005820.3
- gene:Solyc03g097240.3
- gene:Solyc01g067895.1
- gene:Solyc09g098040.3
- gene:Solyc03g117670.4
- gene:Solyc01g107370.3
- gene:Solyc02g094510.4
- gene:Solyc04g007710.3
- gene:Solyc04g078750.3
- gene:Solyc07g054780.1
- gene:Solyc05g017950.3
- gene:Solyc07g047770.4
- gene:Solyc12g017420.2
- gene:Solyc05g051230.4
- gene:Solyc03g117360.4
- gene:Solyc06g082070.3
- gene:Solyc05g018650.4
- gene:Solyc04g015490.4
- gene:Solyc09g008650.3
- gene:Solyc03g117420.4
- gene:Solyc09g074360.4
- gene:Solyc07g054210.3
- gene:Solyc03g005230.3
- gene:Solyc01g111730.3
- gene:Solyc04g081490.3
- gene:Solyc01g111630.3
- gene:Solyc12g088670.2
- gene:Solyc04g054520.3
- gene:Solyc03g114930.3
- gene:Solyc05g007490.3
- gene:Solyc11g066830.2
- gene:Solyc08g076470.4
- gene:Solyc01g079090.4
- gene:Solyc04g082140.3
- gene:Solyc08g008370.3
- gene:Solyc01g080020.2
- gene:Solyc03g096080.4
- gene:Solyc00g500140.1
- gene:Solyc03g120630.4
- gene:Solyc05g054315.1
- gene:Solyc07g005690.3
- gene:Solyc12g006920.2
- gene:Solyc03g097460.3
- gene:Solyc07g062250.3
- gene:Solyc01g087210.3
- gene:Solyc01g101040.3
- gene:Solyc03g114850.4
- gene:Solyc08g014340.3
- gene:Solyc06g036310.3
- gene:Solyc04g078690.3
- gene:Solyc11g010630.4
- gene:Solyc08g061610.4
- gene:Solyc01g006190.3
- gene:Solyc02g083810.4
- gene:Solyc05g006050.3
- gene:Solyc02g090720.3
- gene:Solyc09g065120.4
- gene:Solyc01g094460.3
- gene:Solyc11g064880.2
- gene:Solyc03g120470.4
- gene:Solyc07g066610.3
- gene:Solyc06g066030.4
- gene:Solyc11g066410.2
- gene:Solyc10g079600.2
- gene:Solyc03g031600.3
- gene:Solyc09g090140.4
- gene:Solyc10g011770.4
- gene:Solyc01g150166.1
- gene:Solyc03g110900.4
- gene:Solyc06g053600.4
- gene:Solyc10g081720.2
- gene:Solyc01g068100.4
- gene:Solyc07g042440.3
- gene:Solyc05g009990.4
- gene:Solyc05g012790.4
- gene:Solyc12g019470.2
- gene:Solyc09g018450.3
- gene:Solyc07g018360.3
- gene:Solyc11g009080.2
- gene:Solyc09g082510.3
- gene:Solyc07g053615.1
- gene:Solyc02g068090.3
- gene:Solyc10g086360.2
- gene:Solyc01g110120.3
- gene:Solyc01g009443.1
